Pathway figure: Key steps in angiogenesis and multicellular interactions during new vessel development
Paper: Antiangiogenic Potential of Pomegranate Extracts. Riccardo Tornese, et al. Plants (Basel). 2024 Dec;13(23). PMC11644541, F1
Automatic matches of the figure's words to Homo sapiens gene names (unchecked): KDR, VEGFA, VEGFB, VEGFC, VEGFD, PGF, FGF2, FGFR1, FGFR2, FGFR3, FGFR4, FGFRL1, SPACA9, SPG21, BMP1, BMP2, BMP3, BMP4, BMP5, BMP6, BMP7, BMP8A, BMP8B, BMP10, BMP15, GDF1, GDF2, GDF3, GDF5, GDF6, GDF7, TGFB1, TGFB2, TGFB3, KAT5, METTL8, ITFG1, TIPRL, EPHB2, MAPK1, MAPK3, MAPK11, MAPK12, MAPK13, MAPK14, MAPK8, MAPK9, MAPK10, TGFBR1, ACVRL1, ALK, SLPI, DLL4, FLT4, NOS3, ENO4, PDGFA, PDGFB, PDGFC, PDGFD, PDGFRB, PDGFRA, TUBE1

Caption: Schematic illustration of key steps in angiogenesis and multicellular interactions during new vessel development. (a) In rapidly growing tumours, severe hypoxia leads to the stabilisation of HIF proteins (HIF-1α and HIF-2α), triggering the synthesis and release of proangiogenic factors like VEGFs. These factors are initially sequestered by the basement membrane (BM) and cannot reach their target receptors on endothelial cell (EC) membranes. Cancer cells recruit macrophages and mast cells from the nearby stroma, which release matrix metalloproteinases (MMPs) that start degrading BM. (b) Degradation of BM releases sequestered proangiogenic factors, allowing them to bind to their receptors and activate the MAPK/ERK signalling pathway. Phosphorylated ERK translocates to the nucleus to regulate transcription, promoting EC proliferation and migration. Additionally, increased endothelial permeability releases more MMPs and urokinase plasminogen activators (UPAs), participating in activating pericellular proteolysis and releasing additional proangiogenic factors (e.g., bFGF, TGF-β, PDGF, angiogenin and angioprotein). Activin receptor-like kinases (ALK1/5) work together to regulate angiogenesis, with ALK1 promoting the formation of new vessels and ALK5 contributing to their maturation and stabilisation. VEGF-DLL4/Notch signalling regulates the formation of tip and stalk cells: VEGF induces DLL4 expression in tip cells, activating Notch1 signalling and suppressing tip cell formation in adjacent stalk cells. Tip cells adhere to the extracellular matrix via integrins, start to form lamellipodia and filopodia and migrate toward guidance signals like semaphorins and ephrins. (c) Stalk cells proliferate behind the tip cell, elongating the sprout along the VEGF gradient towards the tumour microenvironment and initiating lumen formation. Growth factors also decrease the levels of antiangiogenic molecules (e.g., thrombospondins, angiostatin, endostatin), while eNOS and NO synthesis in endothelial cells under shear stress enhance blood flow, vascular permeability, and endothelial cell proliferation and migration. NO also interacts with VEGF, amplifying its angiogenic effects. (d) Proangiogenic signals recruit endothelial progenitor cells from the bone marrow, accelerating vascularisation. As sprouting continues, stalk cells deposit BM and recruit pericytes, stabilising the forming vessel. Pericyte precursors are attracted by endothelial cell-expressed PDGF and differentiate into mature pericytes in response to TGF-β, reducing endothelial cell migration, proliferation, and vascular leakage, leading to vessel stabilisation and the formation of mature vasculature. HIFs, Hypoxia-Inducible Factors; VEGFs, Vascular Endothelial Growth Factor; ERK, Extracellular signal-Regulated Kinase; bFGF, basic Fibroblast Growth Factor; TGF-β, Transforming Growth Factor beta; PDGF, Platelet-Derived Growth Factor; DLL4, Delta-Like ligand 4; eNOS, endothelial Nitric Oxide Synthase; NO, Nitric Oxide
